Pathway figure: Diagram of clinically detected mechanisms of acquired resistance to anti‐EGFR antibody therapy in colorectal cancers
Paper: Acquired resistance to EGFR‐targeted therapies in colorectal cancer. Beth O. Van Emburgh, et al. Mol Oncol. 2014 Sep;8(6):1084-1094. PMC5528615, F1

Caption: Diagram of clinically detected mechanisms of acquired resistance to anti‐EGFR antibody therapy in colorectal cancers. (A) Amplification/activation of MET bypasses the blockade of the EGFR pathway. (B) Amplification/activation of HER2 bypasses the blockade of the EGFR pathway. (C) The S492 EGFR mutation prevents cetuximab from binding to the receptor. (D) Amplification of KRAS activates the RAS‐RAF‐MEK pathway. (E) Mutations in RAS constitutively activate the RAS‐RAF‐MEK pathway. E: EGFR ligands.
